One subsystem of Canto-Encalada2022-FBA of simultaneous degradation of ammonia and pollutants (BioModels BIOMD0000001061), a genome-scale metabolic model of Nitrosomonas europaea: 1 reaction and 2 genes.
The model assigns no subsystems; reactions are grouped by the KEGG pathway of their KEGG reaction, so a group may be only a fragment of its pathway.

1. Acetolactate synthase, EC 2.2.1.6
   H+ + 2 Pyruvate => (S)-2-Acetolactate + CO2  (cytosol)
   Genes: ALW85_RS06895 and ALW85_RS06900

Subsystem: C5-Branched dibasic acid metabolism